Organism: Schizosaccharomyces pombe
Source: Gene Ontology annotations (PomBase)

Targets (1):
- cdc2 (SPBC11B10.09), cyclin-dependent protein kinase Cdk1/Cdc2: target of cyclin-dependent protein serine/threonine kinase regulator activity, experiment, during or as part of meiosis I cell cycle phase, PMID 34067465

Protein: crs1
Regulator gene: SPBC2G2.09c, cyclin Crs1
